# Flap endonuclease 1 (gene FEN1, UniProt Q58DH8, BMDBP00452)

Organism: Bos taurus
Type: enzyme
EC: 3.1.-.-
General function: Replication, recombination and repair
Specific function: Structure-specific nuclease with 5'-flap endonuclease and 5'-3' exonuclease activities involved in DNA replication and repair. During DNA replication, cleaves the 5'-overhanging flap structure that is generated by displacement synthesis when DNA polymerase encounters the 5'-end of a downstream Okazaki fragment. It enters the flap from the 5'-end and then tracks to cleave the flap base, leaving a nick for ligation. Also involved in the long patch base excision repair (LP-BER) pathway, by cleaving within the apurinic/apyrimidinic (AP) site-terminated flap. Acts as a genome stabilization factor that prevents flaps from equilibrating into structurs that lead to duplications and deletions. Also possesses 5'-3' exonuclease activity on nicked or gapped double-stranded DNA, and exhibits RNase H activity. Also involved in replication and repair of rDNA and in repairing mitochondrial DNA.

## Associated metabolites
Magnesium